Caption: Proposed signaling pathway modulation in lymphomas by HCS.
Paper: Huachansu mediates cell death in non-Hodgkin’s lymphoma by induction of caspase-3 and inhibition of MAP kinase. Ekem T. Efuet, et al. Int J Oncol. 2015 Aug;47(2):592-600. PMC6904102, F7
Pathway figure: Proposed signaling pathway modulation in lymphomas by HCS
